SB 203580 (part 6 of 6)
Homo sapiens, Comparative Toxicogenomics Database, MeSH C093642

- SB 203580 promotes the reaction [[salinomycin co-treated with tanespimycin] results in decreased cell growth], in A549 Cells (PMID 30796972)
- SB 203580 promotes the reaction [[salinomycin co-treated with tanespimycin] results in decreased cell growth], in Lung, Cell Line, Tumor (PMID 30796972)
- SB 203580 promotes the reaction [salinomycin results in decreased cell growth], in A549 Cells (PMID 30796972)
- SB 203580 promotes the reaction [salinomycin results in decreased cell growth], in Lung, Cell Line, Tumor (PMID 30796972)
- SB 203580 results in decreased cell growth, in A549 Cells (PMID 30796972)
- SB 203580 results in decreased cell growth, in Lung, Cell Line, Tumor (PMID 30796972)
- SB 203580 inhibits the reaction [thymoquinone results in decreased cell migration], in Colon, Cell Line, Tumor (PMID 27060453)
- SB 203580 inhibits the reaction [Varenicline results in increased cell migration], in Human Umbilical Vein Endothelial Cells (PMID 28842382)
- SB 203580 promotes the reaction [Resveratrol results in increased cell migration], in Connective Tissue, Cell Line, Tumor (PMID 23229870)
- SB 203580 promotes the reaction [tricetin results in decreased cell migration], in Retinal Pigment Epithelium, Cell Line (PMID 38654487)
- SB 203580 results in increased cell migration, in Cell Line, Tumor (PMID 19661304)
- [chrysophanic acid co-treated with SB 203580] results in decreased cell population proliferation, in Breast, Cell Line, Tumor (PMID 30300626)
- SB 203580 affects the reaction [[Copper co-treated with Disulfiram] results in decreased cell population proliferation], in Brain, Cell Line, Tumor (PMID 23033007)
- SB 203580 inhibits the reaction [(1R,3S,3aR,8bS)-3a-(4-Bromophenyl)-6,8-dimethoxy-3-phenyl-2,3,3a,8b-tetrahydro-1H-cyclopenta(b)benzofuran-1,8b-diol results in decreased cell population proliferation], in Testis, Cell Line, Tumor (PMID 24607276)
- SB 203580 inhibits the reaction [4-(N-methyl-N-nitrosamino)-1-(3-pyridyl)-1-butanone results in increased cell population proliferation], in Stomach, Cell Line, Tumor (PMID 18805435)
- SB 203580 inhibits the reaction [baicalein results in decreased cell population proliferation], in Urinary Bladder, Cell Line, Tumor (PMID 18025287)
- SB 203580 inhibits the reaction [chrysophanic acid results in decreased cell population proliferation], in MCF-7 Cells (PMID 30300626)
- SB 203580 inhibits the reaction [Emodin results in decreased cell population proliferation], in Hep G2 Cells (PMID 27032576)
- SB 203580 inhibits the reaction [Furazolidone results in decreased cell population proliferation], in Hep G2 Cells (PMID 23112108)
- SB 203580 inhibits the reaction [O(2)-(2,4-dinitrophenyl) 1-((4-ethoxycarbonyl)piperazin-1-yl)diazen-1-ium-1,2-diolate results in decreased cell population proliferation], in Liver, Cell Line, Tumor (PMID 14566972)
- SB 203580 inhibits the reaction [sodium arsenite results in increased cell population proliferation], in Hepatocytes, Cell Line (PMID 25201354)
- SB 203580 inhibits the reaction [Tetrachlorodibenzodioxin results in increased cell population proliferation], in Fetus, Palate, Cells, Cultured (PMID 26971374)
- SB 203580 promotes the reaction [Arsenic Trioxide results in decreased cell population proliferation], in Bone Marrow, Myeloid Cells, Cell Line, Tumor (PMID 12239215)
- SB 203580 promotes the reaction [Arsenic Trioxide results in decreased cell population proliferation], in Prostate, Cell Line, Tumor (PMID 12239215)
- SB 203580 promotes the reaction [Arsenic Trioxide results in decreased cell population proliferation], in Granulocyte-Macrophage Progenitor Cells (PMID 12239215)
- SB 203580 results in decreased cell population proliferation, in Breast, Cell Line, Tumor (PMID 30300626)
- [pyrazolanthrone co-treated with 2-(2-amino-3-methoxyphenyl)-4H-1-benzopyran-4-one co-treated with SB 203580] inhibits the reaction [Hydrogen Peroxide results in decreased cellular metabolic process], in Neurons, Cell Line, Tumor (PMID 34077701)
- SB 203580 affects the reaction [Lapatinib affects the reaction [sodium arsenite affects cellular metabolic process]], in Urothelium, Cell Line, Transformed (PMID 32890875)
- [SB 203580 co-treated with Doxorubicin] results in decreased cellular metabolic process, in Stomach, Cell Line, Tumor (PMID 31843629)
- SB 203580 inhibits the reaction [(1R,3S,3aR,8bS)-3a-(4-Bromophenyl)-6,8-dimethoxy-3-phenyl-2,3,3a,8b-tetrahydro-1H-cyclopenta(b)benzofuran-1,8b-diol results in decreased cellular metabolic process], in Testis, Cell Line, Tumor (PMID 24607276)
- SB 203580 inhibits the reaction [Amiodarone results in increased cellular metabolic process], in Embryo, Mammalian, Lung, Fibroblasts (PMID 31071512)
- SB 203580 inhibits the reaction [Arsenic Trioxide results in decreased cellular metabolic process], in Lung, Epithelial Cells, Cell Line, Transformed (PMID 34303041)
- SB 203580 inhibits the reaction [Fenbendazole analog results in decreased cellular metabolic process], in HeLa Cells (PMID 35569513)
- SB 203580 inhibits the reaction [Fenbendazole results in decreased cellular metabolic process], in HeLa Cells (PMID 35569513)
- SB 203580 inhibits the reaction [ferruginol results in decreased cellular metabolic process], in Melanocytes, Cell Line, Tumor (PMID 30086653)
- SB 203580 inhibits the reaction [Hydrogen Peroxide results in decreased cellular metabolic process], in Neurons, Cell Line, Tumor (PMID 34077701)
- SB 203580 inhibits the reaction [kahweol inhibits the reaction [Hydrogen Peroxide results in decreased cellular metabolic process]], in Neurons, Cell Line, Tumor (PMID 31306736)
- SB 203580 inhibits the reaction [Paraquat results in decreased cellular metabolic process], in A549 Cells (PMID 33592258)
- SB 203580 inhibits the reaction [vernodalin results in decreased cellular metabolic process], in HT29 Cells (PMID 32726518)
- SB 203580 inhibits the reaction [vernodalin results in decreased cellular metabolic process], in HCT116 Cells (PMID 32726518)
- SB 203580 promotes the reaction [gamabufotalin results in decreased cellular metabolic process], in Brain, Astrocytes, Cell Line, Tumor (PMID 31610157)
- SB 203580 promotes the reaction [sodium arsenite results in decreased cellular metabolic process], in Lung, Cell Line, Tumor (PMID 34861471)
- SB 203580 results in decreased cellular metabolic process, in Brain, Astrocytes, Cell Line, Tumor (PMID 31610157)
- SB 203580 inhibits the reaction [N-Formylmethionine Leucyl-Phenylalanine results in increased cellular respiration], in Neutrophils (PMID 19697996)
- SB 203580 results in decreased cellular response to fluid shear stress, in Megakaryocytes, Cells, Cultured (PMID 26814129)
- [SB 203580 results in decreased cellular response to fluid shear stress] which results in decreased expression of FOS protein, in Megakaryocytes, Cells, Cultured (PMID 26814129)
- [SB 203580 results in decreased cellular response to fluid shear stress] which results in decreased expression of JUND protein, in Megakaryocytes, Cells, Cultured (PMID 26814129)
- [SB 203580 results in decreased cellular response to fluid shear stress] which results in decreased positive regulation of platelet activation, in Megakaryocytes, Cells, Cultured (PMID 26814129)
- [SB 203580 co-treated with 2-(2-amino-3-methoxyphenyl)-4H-1-benzopyran-4-one] inhibits the reaction [Busulfan results in increased cellular senescence], in Fibroblasts, Cell Line (PMID 16882877)
- SB 203580 inhibits the reaction [Busulfan results in increased cellular senescence], in Fibroblasts, Cell Line (PMID 16882877)
- SB 203580 inhibits the reaction [Hydrogen Peroxide results in increased cellular senescence], in Fibroblasts, Cell Line (PMID 25512378)
- SB 203580 inhibits the reaction [Sodium Selenite results in increased cellular senescence], in Colon, Fibroblasts, Cells, Cultured (PMID 25204997)
- SB 203580 inhibits the reaction [Amiodarone results in increased collagen biosynthetic process], in Embryo, Mammalian, Lung, Fibroblasts (PMID 31071512)
- [pyrazolanthrone co-treated with 2-(2-amino-3-methoxyphenyl)-4H-1-benzopyran-4-one co-treated with SB 203580] inhibits the reaction [Hydrogen Peroxide results in increased cysteine-type endopeptidase activity], in Neurons, Cell Line, Tumor (PMID 34077701)
- SB 203580 inhibits the reaction [Hydrogen Peroxide results in increased cysteine-type endopeptidase activity], in Neurons, Cell Line, Tumor (PMID 34077701)
- SB 203580 inhibits the reaction [honokiol results in decreased endoplasmic reticulum organization], in Granulocyte Precursor Cells, Cell Line, Tumor, Endoplasmic Reticulum (PMID 33550458)
- SB 203580 inhibits the reaction [PLAT protein results in increased endothelial microparticle formation], in Cerebellar Cortex, Endothelial Cells, Cell Line, Transformed (PMID 27772757)
- [SB 203580 co-treated with 2-(2-amino-3-methoxyphenyl)-4H-1-benzopyran-4-one] inhibits the reaction [Quercetin inhibits the reaction [Ethanol results in decreased glutathione biosynthetic process]], in Hepatocytes, Cells, Cultured (PMID 17433488)
- SB 203580 inhibits the reaction [Quercetin inhibits the reaction [Ethanol results in decreased glutathione biosynthetic process]], in Hepatocytes, Cells, Cultured (PMID 17433488)
- SB 203580 inhibits the reaction [sodium arsenite results in increased glutathione biosynthetic process], in Hepatocytes, Cell Line (PMID 25201354)
- SB 203580 inhibits the reaction [nickel sulfate results in increased interleukin-27 production], in Monocytes, Dendritic Cells, Cells, Cultured (PMID 30421605)
- SB 203580 promotes the reaction [Lipopolysaccharides results in increased JUN kinase activity], in U937 Cells (PMID 28629242)
- [SB 203580 co-treated with 2-(2-amino-3-methoxyphenyl)-4H-1-benzopyran-4-one] inhibits the reaction [Quercetin inhibits the reaction [Ethanol results in increased lipid catabolic process]], in Hepatocytes, Cells, Cultured (PMID 17433488)
- SB 203580 inhibits the reaction [Quercetin inhibits the reaction [Ethanol results in increased lipid catabolic process]], in Hepatocytes, Cells, Cultured (PMID 17433488)
- SB 203580 inhibits the reaction [4-vinyl-2,6-dimethoxyphenol results in increased lipid oxidation], in HeLa Cells (PMID 30653946)
- SB 203580 inhibits the reaction [[4-vinyl-2,6-dimethoxyphenol results in increased lipid oxidation] which results in increased abundance of Malondialdehyde], in HeLa Cells (PMID 30653946)
- SB 203580 inhibits the reaction [[gp120 protein, Human immunodeficiency virus 1 co-treated with Morphine] results in increased MAPK cascade], in Aborted Fetus, Brain, Neurons, Cells, Cultured (PMID 15717263)
- SB 203580 inhibits the reaction [nitrofen results in increased MAPK cascade], in Alveolar Epithelial Cells, Cell Line, Tumor (PMID 17439724)
- SB 203580 inhibits the reaction [Cannabidiol results in increased melanin biosynthetic process], in Epidermis, Melanocytes, Cells, Cultured (PMID 28601556)
- SB 203580 inhibits the reaction [4-vinyl-2,6-dimethoxyphenol results in increased negative regulation of cell population proliferation], in HeLa Cells (PMID 30653946)
- SB 203580 inhibits the reaction [Paraquat results in increased negative regulation of cell population proliferation], in A549 Cells (PMID 31381934)
- SB 203580 inhibits the reaction [thymoquinone results in increased negative regulation of cell population proliferation], in Hepatocytes, Cell Line, Tumor (PMID 34173702)
- SB 203580 inhibits the reaction [Paraquat results in increased negative regulation of mitochondrial membrane potential], in A549 Cells (PMID 31381934)
- SB 203580 inhibits the reaction [Furazolidone results in increased negative regulation of mitotic cell cycle], in Hep G2 Cells (PMID 23112108)
- SB 203580 inhibits the reaction [Silybin results in increased negative regulation of mitotic cell cycle], in HT29 Cells (PMID 24440808)
- SB 203580 inhibits the reaction [Chalcones analog results in increased negative regulation of mitotic cell cycle DNA replication], in U937 Cells (PMID 30576621)
- SB 203580 results in increased negative regulation of p38MAPK cascade, in Colon, Cell Line, Tumor (PMID 27807932)
- SB 203580 results in increased negative regulation of p38MAPK cascade, in Hepatocytes, Cell Line (PMID 29793316)
- SB 203580 results in increased negative regulation of p38MAPK cascade, in U937 Cells (PMID 30576621)
- SB 203580 inhibits the reaction [N-Formylmethionine Leucyl-Phenylalanine results in increased neutrophil activation], in Neutrophils (PMID 19697996)
- SB 203580 inhibits the reaction [Curcumin results in increased p38MAPK cascade], in Retinal Pigment Epithelium, Cells, Cultured (PMID 23555722)
- SB 203580 inhibits the reaction [platycodin D results in increased positive regulation of anoikis], in Stomach, Cell Line, Tumor (PMID 22961809)
- SB 203580 affects the reaction [Silver Nitrate results in increased positive regulation of apoptotic process], in Neutrophils (PMID 35963315)
- [SB 203580 affects the susceptibility to Zoledronic Acid] which results in increased positive regulation of apoptotic process, in Prostate, Cell Line, Tumor (PMID 24157872)
- SB 203580 inhibits the reaction [4-phenylenediamine results in increased positive regulation of apoptotic process], in Liver, Cell Line (PMID 23172806)
- SB 203580 inhibits the reaction [4-vinyl-2,6-dimethoxyphenol results in increased positive regulation of apoptotic process], in HeLa Cells (PMID 30653946)
- SB 203580 inhibits the reaction [baicalein-7-O-diglucoside results in increased positive regulation of apoptotic process], in B-Lymphocytes, Cell Line, Tumor (PMID 26253462)
- SB 203580 inhibits the reaction [bromopyruvate results in increased positive regulation of apoptotic process], in HL-60 Cells (PMID 24307199)
- SB 203580 inhibits the reaction [cantharidic acid results in increased positive regulation of apoptotic process], in Hepatocytes, Cell Line, Tumor (PMID 29159945)
- SB 203580 inhibits the reaction [Ceramides affects positive regulation of apoptotic process], in Ovary, Cell Line, Tumor (PMID 23495037)
- SB 203580 inhibits the reaction [Chalcones analog results in increased positive regulation of apoptotic process], in U937 Cells (PMID 30576621)
- SB 203580 inhibits the reaction [Paraquat results in increased positive regulation of apoptotic process], in A549 Cells (PMID 31381934)
- SB 203580 inhibits the reaction [Quercetin results in increased positive regulation of apoptotic process], in Stomach, Cell Line, Tumor (PMID 24647664)
- SB 203580 inhibits the reaction [Quercetin results in increased positive regulation of apoptotic process], in MCF-7 Cells (PMID 20083342)
- SB 203580 inhibits the reaction [[Chlorpyrifos results in increased abundance of Reactive Oxygen Species] which affects positive regulation of cell death], in Cell Line, Tumor (PMID 23416140)
- SB 203580 inhibits the reaction [Hydrogen Peroxide results in increased positive regulation of cell death], in Hep G2 Cells (PMID 28213291)
- SB 203580 inhibits the reaction [Pyruvaldehyde results in increased positive regulation of cell death], in Neural Stem Cells, Cell Line, Tumor (PMID 25933243)
- SB 203580 inhibits the reaction [Aflatoxin B1 results in decreased positive regulation of cell population proliferation], in MCF-7 Cells (PMID 28965971)
- [SB 203580 results in increased susceptibility to [Zearalenone co-treated with Aflatoxin B1]] which results in increased positive regulation of cell population proliferation, in MCF-7 Cells (PMID 28965971)
- SB 203580 inhibits the reaction [platycodin D results in increased positive regulation of cysteine-type endopeptidase activity involved in apoptotic signaling pathway], in Stomach, Cell Line, Tumor (PMID 22961809)
- SB 203580 inhibits the reaction [IL1B protein results in increased positive regulation of DNA-binding transcription factor activity], in Stomach, Cell Line, Tumor (PMID 27393034)
- SB 203580 inhibits the reaction [[PDGFB protein binds to PDGFB protein] which affects positive regulation of epithelial cell migration], in Retina, Epithelial Cells, Cell Line (PMID 23457620)
- SB 203580 inhibits the reaction [Ceramides affects positive regulation of ERK1 and ERK2 cascade], in Ovary, Cell Line, Tumor (PMID 23495037)
- SB 203580 inhibits the reaction [Resveratrol affects positive regulation of ERK1 and ERK2 cascade], in Ovary, Cell Line, Tumor (PMID 23495037)
- SB 203580 inhibits the reaction [[Tetradecanoylphorbol Acetate co-treated with Calcimycin] affects positive regulation of interleukin-1 beta production], in Mast Cells, Cell Line (PMID 23535185)
- SB 203580 inhibits the reaction [[Tetradecanoylphorbol Acetate co-treated with Calcimycin] affects positive regulation of interleukin-6 production], in Mast Cells, Cell Line (PMID 23535185)
- SB 203580 inhibits the reaction [Smoke affects positive regulation of interleukin-8 production], in Blood, Monocytes, Cell Line, Tumor (PMID 23670201)
- SB 203580 inhibits the reaction [Smoke affects positive regulation of interleukin-8 production], in Lung, Epithelial Cells, Cell Line (PMID 23670201)
- SB 203580 inhibits the reaction [[Tetradecanoylphorbol Acetate co-treated with Calcimycin] affects positive regulation of interleukin-8 production], in Mast Cells, Cell Line (PMID 23535185)
- SB 203580 promotes the reaction [Resveratrol results in increased positive regulation of intrinsic apoptotic signaling pathway], in Lung, Cell Line, Tumor (PMID 22644961)
- SB 203580 inhibits the reaction [4-vinyl-2,6-dimethoxyphenol results in decreased positive regulation of mitochondrial membrane potential], in HeLa Cells (PMID 30653946)
- SB 203580 promotes the reaction [Resveratrol results in decreased positive regulation of mitochondrial membrane potential], in Lung, Cell Line, Tumor (PMID 22644961)
- SB 203580 promotes the reaction [Resveratrol results in decreased positive regulation of mitotic cell cycle], in Lung, Cell Line, Tumor (PMID 22644961)
- SB 203580 promotes the reaction [Cadmium results in increased positive regulation of necrotic cell death], in Cell Line, Tumor (PMID 24824807)
- SB 203580 promotes the reaction [Cadmium results in increased positive regulation of neuron death], in Cell Line, Tumor (PMID 24824807)
- SB 203580 inhibits the reaction [4-vinyl-2,6-dimethoxyphenol results in increased positive regulation of p38MAPK cascade], in HeLa Cells (PMID 30653946)
- SB 203580 inhibits the reaction [baicalein-7-O-diglucoside results in increased positive regulation of p38MAPK cascade], in B-Lymphocytes, Cell Line, Tumor (PMID 26253462)
- SB 203580 inhibits the reaction [Ceramides affects positive regulation of p38MAPK cascade], in Ovary, Cell Line, Tumor (PMID 23495037)
- SB 203580 inhibits the reaction [CSC-3436 results in increased positive regulation of p38MAPK cascade], in Mammary Glands, Human, Cell Line, Tumor (PMID 34599545)
- SB 203580 inhibits the reaction [IL1B protein results in increased positive regulation of p38MAPK cascade], in Stomach, Cell Line, Tumor (PMID 27393034)
- SB 203580 inhibits the reaction [platycodin D results in increased positive regulation of p38MAPK cascade], in Stomach, Cell Line, Tumor (PMID 22961809)
- SB 203580 inhibits the reaction [Quercetin results in increased positive regulation of p38MAPK cascade], in MCF-7 Cells (PMID 20083342)
- SB 203580 inhibits the reaction [Resveratrol affects positive regulation of p38MAPK cascade], in Ovary, Cell Line, Tumor (PMID 23495037)
- SB 203580 inhibits the reaction [thymoquinone results in increased positive regulation of p38MAPK cascade], in Hepatocytes, Cell Line, Tumor (PMID 34173702)
- SB 203580 results in increased positive regulation of p38MAPK cascade, in Astrocytes, Cell Line, Tumor (PMID 36176197)
- [Temozolomide results in decreased susceptibility to Temozolomide] inhibits the reaction [SB 203580 results in increased positive regulation of p38MAPK cascade], in Astrocytes, Cell Line, Tumor (PMID 36176197)
- SB 203580 inhibits the reaction [4-phenylenediamine results in increased positive regulation of reactive oxygen species biosynthetic process], in Liver, Cell Line (PMID 23172806)
- SB 203580 inhibits the reaction [[[MAP2K6 gene mutant form results in increased activity of MAP2K6 protein] which results in increased susceptibility to Tetradecanoylphorbol Acetate] which results in increased positive regulation of transcription by RNA polymerase II], in HEK293 Cells (PMID 27278863)
- SB 203580 inhibits the reaction [[[MAP3K1 gene mutant form results in increased activity of MAP3K1 protein] which results in increased susceptibility to Tetradecanoylphorbol Acetate] which results in increased positive regulation of transcription by RNA polymerase II], in HEK293 Cells (PMID 27278863)
- SB 203580 inhibits the reaction [[Tetradecanoylphorbol Acetate co-treated with Calcimycin] affects positive regulation of tumor necrosis factor production], in Mast Cells, Cell Line (PMID 23535185)
- SB 203580 inhibits the reaction [[Arsenic Trioxide results in increased protein import into nucleus] which results in increased import of BCL2 protein], in Lung, Epithelial Cells, Cell Line, Transformed (PMID 34303041)
- SB 203580 inhibits the reaction [[[Iron-Dextran Complex results in increased abundance of Iron] which affects protein import into nucleus] which results in increased import of RELA protein], in Retinal Pigment Epithelium, Cell Line (PMID 33285147)
- SB 203580 inhibits the reaction [FTY 720P results in decreased P-type sodium:potassium-exchanging transporter activity], in Caco-2 Cells (PMID 35946054)
- SB 203580 inhibits the reaction [tremortin results in increased reactive oxygen species biosynthetic process], in Neutrophils (PMID 29037868)
- SB 203580 inhibits the reaction [[isoliensinine affects reactive oxygen species metabolic process] which results in increased abundance of Reactive Oxygen Species], in Breast, Cell Line, Tumor (PMID 26219228)
- SB 203580 inhibits the reaction [4-phenylenediamine results in increased regulation of cell cycle], in Liver, Cell Line (PMID 23172806)
- SB 203580 results in decreased regulation of MAPK cascade, in MCF-7 Cells (PMID 24586459)
- SB 203580 inhibits the reaction [[Arsenic Trioxide co-treated with phytosphingosine] results in decreased regulation of mitochondrial membrane potential], in U937 Cells (PMID 17237268)
- SB 203580 inhibits the reaction [kahweol inhibits the reaction [Hydrogen Peroxide affects regulation of mitochondrial membrane potential]], in Neurons, Cell Line, Tumor, Mitochondrial Membranes (PMID 31306736)
- SB 203580 inhibits the reaction [Paraquat affects regulation of mitochondrial membrane potential], in A549 Cells, Mitochondria (PMID 33592258)
- SB 203580 inhibits the reaction [Sodium Selenite affects regulation of mitochondrial membrane potential], in Colon, Fibroblasts, Cells, Cultured (PMID 25204997)
- SB 203580 promotes the reaction [Arsenic Trioxide results in decreased regulation of mitochondrial membrane potential], in Bone Marrow, Myeloid Cells, Cell Line, Tumor (PMID 16818652)
- SB 203580 inhibits the reaction [Cadmium Chloride affects regulation of protein kinase B signaling], in Kidney Tubules, Epithelial Cells, Cell Line, Transformed (PMID 23673518)
- SB 203580 inhibits the reaction [Chlorpyrifos affects regulation of reactive oxygen species metabolic process], in Cell Line, Tumor (PMID 23416140)
- SB 203580 inhibits the reaction [Emodin results in increased release of cytochrome c from mitochondria], in Hep G2 Cells (PMID 27032576)
- SB 203580 results in decreased response to sodium arsenite, in Kidney Tubules, Proximal, Epithelial Cells, Cell Line (PMID 24961358)
- SB 203580 inhibits the reaction [platycodin D results in increased transcription factor AP-1 complex], in Stomach, Cell Line, Tumor (PMID 22961809)
- SB 203580 results in decreased viral life cycle, in Lung, Epithelial Cells, Cell Line (PMID 18055026)
- [SB 203580 co-treated with U 0126] promotes the reaction [Plant Extracts results in decreased wound healing, spreading of cells], in Tongue, Cell Line, Tumor (PMID 28181379)
- SB 203580 inhibits the reaction [Hexachlorobenzene results in increased wound healing, spreading of cells], in Breast, Cell Line, Tumor (PMID 27519288)
- SB 203580 inhibits the reaction [Lapatinib inhibits the reaction [sodium arsenite results in increased wound healing, spreading of cells]], in Urothelium, Cell Line, Transformed (PMID 32890875)
- SB 203580 promotes the reaction [Resveratrol results in decreased wound healing, spreading of cells], in Bone and Bones, Osteoblasts, Cell Line, Tumor (PMID 25605016)
